C12orf44: innate immunity interactions
Curated in InnateDB. Organism: Homo sapiens.

ARG1 physically associates with C12orf44 (physical association). anti tag coimmunoprecipitation, epithelial cell, embryonic kidney cell line, PMID 20562859